MNXR162678: Sink for Tetradecenoyl Coenzyme A

Reaction: (2E)-tetradecenoyl-CoA [side 1] = (2E)-tetradecenoyl-CoA [side 2]
Mass and charge balanced. Transport between compartments.
Compounds:
- (2E)-tetradecenoyl-CoA (MNXM1104173; chebi:61405), C35H56N7O17P3S, charge -4, SMILES CCCCCCCCCCC/C=C/C(=O)SCCNC(=O)CCNC(=O)[C@H](O)C(C)(C)COP(=O)([O-])OP(=O)([O-])OC[C@H]1O[C@@H](N2C=NC3=C2N=CN=C3N)[C@H](O)[C@@H]1OP(=O)([O-])[O-]

The same reaction in each source database:
- BiGG SK_tetdece1coa_c (Sink for Tetradecenoyl Coenzyme A): Tetradecenoyl-CoA;(2E)-Tetradecenoyl-CoA [model boundary] = Tetradecenoyl-CoA;(2E)-Tetradecenoyl-CoA [cytosol]
- ModelSEED rxn31581 (R_Intracellular_trans_Tetradec_2_enoyl_CoA_transport_between_cytosol_and_peroxisome; R_Intracellular_trans_Tetradec_2_enoyl_CoA_transport; R_cxTrasport_C05273): (2E)-Tetradecenoyl-CoA [inside] = (2E)-Tetradecenoyl-CoA [outside]
- ModelSEED rxn33173 (R_Intracellular_trans_Tetradec_2_enoyl_CoA_transport; TR_met258_c_m): (2E)-Tetradecenoyl-CoA [inside] = (2E)-Tetradecenoyl-CoA [outside]
- ModelSEED rxn33175 (R_Intracellular_trans_Tetradec_2_enoyl_CoA_transport; TR_met258_c_p): (2E)-Tetradecenoyl-CoA [inside] = (2E)-Tetradecenoyl-CoA [outside]
